Zoledronic acid modulates osteoclast apoptosis through activation of the NFKB signaling pathway in ovariectomized rats
Zoledronic acid modulates osteoclast apoptosis through activation of the NF-κB signaling pathway in ovariectomized rats. Yu-Ting Cheng, et al. Exp Biol Med (Maywood). 2021 Aug;246(15):1727-1739. PMC8719043, F1

Involvement of RANK-NF-κB signalling in the differentiation of osteoclasts in osteoporosis. RANKL secreted by mature osteoblasts binds to and activates RANK on osteoclast precursors, activating TRAF6 that in turn activates the NF-κB signalling pathway. As a downstream event, NFATc1 is activated and enters into the nucleus to regulate expression of genes related to osteoclast differentiation and maturation. (A color version of this figure is available in the online journal.)

Automatic matches of the figure's words to Homo sapiens gene names (unchecked): TNFSF11, TNFRSF11A, TRAF6, NFKB1, CD40, ARHGEF7, ASCC1, H3P40, RELA, SYT1, GORASP1, WNK1, NFATC1
